A KEGG ortholog group

Functional classification:
* KEGG Orthology (KO) > Brite Hierarchies > Protein families: signaling and cellular processes > Transporters
* Transporters > Major facilitator superfamily (MFS) > Nitrate/nitrite transporters > Proton-dependent oligopeptide transporter (POT/PTR) family

The ortholog described above: MFS transporter, POT/PTR family, nitrate transporter
KEGG ortholog K26548
Symbol: NPF4, NRT1

Genes in model organisms:
* Arabidopsis thaliana (thale cress): AT1G27040, AT1G33440, AT1G59740, NRT1:2, AT3G25260, AT3G25280, AT5G62730
* Oryza sativa japonica (Japanese rice): 107277989, 4335932, 4336248, 4336249, 4341378, 4350145, 4350283, 4350285, 9271385

Cross-references:
* GO: 0015112 0090440
* TC: 2.A.17.3.12 2.A.17.3.16 2.A.17.3.24

References:
* Huang NC et al. Cloning and functional characterization of an Arabidopsis nitrate transporter gene that encodes a constitutive component of low-affinity uptake. Plant Cell 11:1381-92 (1999) doi:10.1105/tpc.11.8.1381
* Kanno Y et al. Identification of an abscisic acid transporter by functional screening using the receptor complex as a sensor. Proc Natl Acad Sci U S A 109:9653-8 (2012) doi:10.1073/pnas.1203567109
* Chen HY et al. Potential transceptor AtNRT1.13 modulates shoot architecture and flowering time in a nitrate-dependent manner. Plant Cell 33:1492-1505 (2021) doi:10.1093/plcell/koab051
